# FCGR2A
Type: protein
Organism: Homo sapiens
Identifier: P12318
Protein name: Low affinity immunoglobulin gamma Fc region receptor II-a

Curated causal relations that act on it:
- BLK (Tyrosine-protein kinase Blk) up-regulates the activity of FCGR2A by phosphorylation at Tyr304 (TDDDKNIyLTLPPND), Tyr288 (YETADGGyMTLNPRA).
  Evidence (PMID 8756631; in vitro): To identify the FcgammaRII-phosphorylating protein tyrosine kinase (PTK), we used the combination of an in vitro and an in vivo approach. In an in vitro assay using recombinant cytoplasmic tails of the different FcgammaRII isoforms as well as tyrosine exchange mutants, we show that each of the BCR-associated PTKs (Lyn, Blk, Fyn, and Syk) shows different phosphorylation patterns with regard to the different FcgammaR isoforms and point Fyn and Blk definitely phosphorylate Y-282 in the ITAM of Fc_RIIa/c, whereas the non-ITAM tyrosine residue (Y-275) becomes phosphorylated by Syk, as the phosphorylation of double point mutants shows. In addi-tion to these tyrosine residues, Fyn, Blk, and Syk might phosphorylate the most C-terminal tyrosine residue (Y-298) because altering this tyrosine residue together with one of the tyrosine residues clearly shown to be phosphorylated by the respective PTK results in the abrogation of phosphorylation.
- FYN (Tyrosine-protein kinase Fyn) up-regulates the activity of FCGR2A by phosphorylation at Tyr304 (TDDDKNIyLTLPPND), Tyr288 (YETADGGyMTLNPRA).
  Evidence (PMID 8756631; in vitro): To identify the FcgammaRII-phosphorylating protein tyrosine kinase (PTK), we used the combination of an in vitro and an in vivo approach. In an in vitro assay using recombinant cytoplasmic tails of the different FcgammaRII isoforms as well as tyrosine exchange mutants, we show that each of the BCR-associated PTKs (Lyn, Blk, Fyn, and Syk) shows different phosphorylation patterns with regard to the different FcgammaR isoforms and point Fyn and Blk definitely phosphorylate Y-282 in the ITAM of Fc_RIIa/c, whereas the non-ITAM tyrosine residue (Y-275) becomes phosphorylated by Syk, as the phosphorylation of double point mutants shows. In addi-tion to these tyrosine residues, Fyn, Blk, and Syk might phosphorylate the most C-terminal tyrosine residue (Y-298) because altering this tyrosine residue together with one of the tyrosine residues clearly shown to be phosphorylated by the respective PTK results in the abrogation of phosphorylation.
- LYN (Tyrosine-protein kinase Lyn) up-regulates the activity of FCGR2A by phosphorylation at Tyr304 (TDDDKNIyLTLPPND).
  Evidence (PMID 8756631; in vitro): Phosphorylation of FcgammaRIIa/c by Lyn is clearly dependent on the presence of Y-298, since all mutants lacking this residue are not phosphorylated by this PTK. This result suggests that Y-298 might be the only tyrosine residue of FcgammaRIIa/c phos- phorylated by Lyn.
- SYK (Tyrosine-protein kinase SYK) up-regulates the activity of FCGR2A by phosphorylation at Tyr281 (LEETNNDyETADGGY), Tyr304 (TDDDKNIyLTLPPND).
  Evidence (PMID 8756631; in vitro): To identify the FcgammaRII-phosphorylating protein tyrosine kinase (PTK), we used the combination of an in vitro and an in vivo approach. In an in vitro assay using recombinant cytoplasmic tails of the different FcgammaRII isoforms as well as tyrosine exchange mutants, we show that each of the BCR-associated PTKs (Lyn, Blk, Fyn, and Syk) shows different phosphorylation patterns with regard to the different FcgammaR isoforms and pointFyn and Blk definitely phosphorylate Y-282 in the ITAM of Fc_RIIa/c, whereas the non-ITAM tyrosine residue (Y-275) becomes phosphorylated by Syk, as the phosphorylation of double point mutants shows. In addi-tion to these tyrosine residues, Fyn, Blk, and Syk might phosphorylate the most C-terminal tyrosine residue (Y-298) because altering this tyrosine residue together with one of the tyrosine residues clearly shown to be phosphorylated by the respective PTK results in the abrogation of phosphorylation.